MNXR119897: very-long-chain (3R)-3-hydroxyacyl-CoA dehydratase

Reaction: (2E,11Z,14R,17Z)-14-hydroxy-icosa-2,11,17-trienoyl-CoA (MNXM147628) + H2O (WATER) = (3R)-hydroxy-auricoloyl-CoA (MNXM147804)
Mass and charge balanced.
EC numbers: 4.2.1.134 (very-long-chain (3R)-3-hydroxyacyl-CoA dehydratase)

The same reaction in each source database:
- MetaCyc RXN-16155: (3R)-hydroxy-auricoloyl-CoA => (2E,11Z,14R,17Z)-14-hydroxy-icosa-2,11,17-trienoyl-CoA + H2O
- ModelSEED rxn41154: (3R)-hydroxy-(11Z,17Z)-14R-hydroxy-icosa-11,17-dienoyl-CoA = H2O + (2E,11Z,17Z)-14R-hydroxy-icosa-11,17-trienoyl-CoA
